mylipa (ZFIN:ZDB-GENE-030131-7831)
Organism: Danio rerio
Type: Gene Ontology causal activity model

Annotated activities:
- mylipa acts causally upstream of or within gastrulation [PMID 14651927]
Other statements:
- mylipa (located in cytoplasm) [PMID 14651927]